JPH2: pathway-derived functional interactions
Reactome functional interaction network. Organism: Homo sapiens.

JPH2 is acted on by [expression control] EP300, ESR1, NR3C1, TFAP2C.